Candidate Homo sapiens genes, from OCR of the figure and alias matching: FOXA1, ALAS1, APOA1, ALDOB, HADH, UCP2, FOXA2, PGR, AXIN2, ABCA3, GREB1, NDUFV3, KLK3, GCK, HIF1A, SFTPD, FURIN, APOB, FECH, ITGB2, XBP1, HK2, ID2, COL18A1, SHH, SERPINE1, STAT4, ARRB2, MYC, MAPKAPK2, TUBB, FTH1, TIMP3, TRPV1, EIF4G1, CSDE1, COMP, ERBB2, BCL2, BAD, MSH2, MAPK8, RARA, RXRA, PLAU, CRKL, AXL, IFNG, GJA1, SPATA18, CABLES1, PRKCD, WWP1, NRG1, ADA, MAIP1, STXBP4, SFN, PERP, JAG1, IGFBP3, TCF7L1, KRT14, VDR, FOSL2, RAB38, SMARCD3, TFAP2C, AEN, GPX2, EVPL, YWHAQ, ITGB4

Caption: a, Cytoscape display of the largest interconnected regulatory network of PARADIGM pathway features differentially activated between squamous cell carcinomas and adenocarcinomas connected through hubs with ≥ 10 downstream targets. Hubs with ≥ 10 downstream targets are labeled. Genes showing mRNA-miRNA expression anti-correlation with strong evidence support are highlighted with thicker black outline and labeled. Top differentially expressed genes relating to immune function are also labeled. Node size is proportional to significance of differential activation. b, Zoom-in display of the p63 sub-network neighborhood. First neighbors (upstream or downstream) of four p63 complexes (bold text) are displayed in this view.
Paper: Integrated genomic and molecular characterization of cervical cancer. . Nature. 2017 Mar 16;543(7645):378-384. PMC5354998, F10
Pathway figure: Integrated genomic and molecular characterization of cervical cancer.
